Reaction: H+ + NADPH + 3alpha-Hydroxy-5beta-androstan-17-one <-> NADP+ + 5beta-Androstane-3alpha,17beta-diol (SABIO-RK)
MetaNetX Reaction: MNXR130667

Mus musculus: With NAD(+) or NADP(+) as acceptor (EC 1.1.1), Akr1c21 (Q91WR5). Source: Mouse liver dihydrodiol dehydrogenases. Identity of the predominant and a minor form with 17 beta-hydroxysteroid dehydrogenase and aldehyde reductase (PMID 3276326).
  3alpha-Hydroxy-5beta-androstan-17-one + H+ + NADPH => 5beta-Androstane-3alpha,17beta-diol + NADP+; tissue liver; pH 6, 25 °C; Km(3alpha-Hydroxy-5beta-androstan-17-one) 2e-06 M, concentration(NADPH) 8e-05 M, Vmax 2.15e-05 mol s^-1 g^-1
  3alpha-Hydroxy-5beta-androstan-17-one + NADPH + H+ => NADP+ + 5beta-Androstane-3alpha,17beta-diol; tissue liver; pH 6, 25 °C; concentration(3alpha-Hydroxy-5beta-androstan-17-one) 5e-05 M, Km(NADPH) 1e-06 M
Oryctolagus cuniculus: carbonyl reductase (NADPH) (EC 1.1.1.184).
  NADPH + 3alpha-Hydroxy-5beta-androstan-17-one + H+ => 5beta-Androstane-3alpha,17beta-diol + NADP+; rate law Michaelis-Menten; pH 5, 25 °C; concentration(NADPH) 8e-05 M, Vmax 7e-06 mol s^-1 g^-1, Km(3alpha-Hydroxy-5beta-androstan-17-one) 2.9e-05 M, concentration(3alpha-Hydroxy-5beta-androstan-17-one) 0 to 0.001 M
Rattus norvegicus: estradiol 17beta-dehydrogenase (EC 1.1.1.62), Akr1c1 (Q3MHS3). Source: Molecular cloning of a novel type of rat cytoplasmic 17beta-hydroxysteroid dehydrogenase distinct from the type 5 isozyme (PMID 16788056).
  NADP+ + 5beta-Androstane-3alpha,17beta-diol => H+ + NADPH + 3alpha-Hydroxy-5beta-androstan-17-one; tissue liver; rate law Michaelis-Menten; recombinant; pH 7.4, 25 °C; kcat 0.13 s^-1, Km(5beta-Androstane-3alpha,17beta-diol) 1e-05 M, kcat/Km(5beta-Androstane-3alpha,17beta-diol) 1.3e+04 M^-1 s^-1, concentration(NADP+) 0.001 M
  3alpha-Hydroxy-5beta-androstan-17-one + H+ + NADPH => NADP+ + 5beta-Androstane-3alpha,17beta-diol; tissue liver; rate law Michaelis-Menten; recombinant; pH 7.4, 25 °C; kcat 0.02167 s^-1, Km(3alpha-Hydroxy-5beta-androstan-17-one) 6.7e-06 M, kcat/Km(3alpha-Hydroxy-5beta-androstan-17-one) 3333 M^-1 s^-1, concentration(NADPH) 0.0001 M